Spermidine biosynthesis in Prochlorococcus marinus (strain MIT 9313)

Class: Amine and polyamine biosynthesis

Sub-pathway: spermidine from putrescine
Step 1 of 1: Polyamine aminopropyltransferase, gene speE (PMT_2213), UniProt Q7V3X3, EC 2.5.1.16
  S-adenosyl 3-(methylsulfanyl)propylamine + putrescine = S-methyl-5'-thioadenosine + spermidine + H(+) [RHEA:12721]
  Location: Cytoplasm
  Function: Catalyzes the irreversible transfer of a propylamine group from the amino donor S-adenosylmethioninamine (decarboxy-AdoMet) to putrescine (1,4-diaminobutane) to yield spermidine.
  Evidence for the pathway: by sequence model
